MNXR171203: reaction in the MetaNetX namespace

Reaction: NADH + H(+) + (6E)-8-hydroxygeranial = (6E)-8-hydroxygeraniol + NAD(+)
Mass and charge balanced.

The same reaction in each source database:
- Rhea 58848: (6E)-8-hydroxygeraniol + NAD(+) = (6E)-8-hydroxygeranial + NADH + H(+)
